Thiamylal Drug Metabolism Action Pathway (SMP0143574, PW145242)

Organism: Homo sapiens
Category: Drug Action

Compounds and other labels in the diagram
Thiamylal